Pathway figure: From chronic glucose excess to glucotoxicity that can lead to compromised immunity
Paper: The re-emerging association between tuberculosis and diabetes: lessons from past centuries. Jose Cadena, et al. Tuberculosis (Edinb). ;116 Suppl:S89-S97. PMC6626679, Figure 4
Candidate Homo sapiens genes, from OCR of the figure and alias matching: SGCG, PRKCA, PRKCE, PRKCG, PRKCH, PRKCQ, PRKCB, PRKCD, PRKCI, PRKCZ, PRKD3, AGER

Caption: During normoglycemia, glucose is oxidized through the glycolysis, tricarboxylic acid cycle and oxidative phosphorylation for efficient generation of ATP and reducing power (green text). During the chronic hyperglycemia resulting from type 1 or type 2 DM, excess glucose swamps the glycolytic pathway and inhibits the catabolism of glyceraldehydes, leading to the abnormal and excess shunting of the up-stream metabolic intermediates to other pathways (red font). These shunting pathways enhance the accumulation of reactive oxygen species that cause chronic oxidative stress. The reactive oxidative species cause micro- and macrovascular damage and induce chronic inflammation (referred to meta-inflammation in the case of metabolic alterations associated with type 2 DM). We posit that these alterations jointly contribute to compromised immune responses, contributing to the higher risk of DM patients to TB, particularly those with poor glucose control. P, phosphate group; PKC, protein kinase C; AGE, Advanced glycation end product; RAGE, receptor for AGE.; TCA, tricarboxylic acid cycle; Only selected intermediates of the glycolysis pathway are shown.
